Curated chemical-gene interactions, Comparative Toxicogenomics Database
Organism: Rodentia

Interactions in context:
- PROS1 protein results in decreased susceptibility to the compound (PMID 22290807)

Compound: Warfarin (MeSH D014859)
